Enrofloxacin
Gallus gallus, Comparative Toxicogenomics Database, MeSH D000077422

Interactions in context:
- [Verapamil results in decreased activity of ABCB1 protein] which results in increased uptake of Enrofloxacin (PMID 24498193)

Effects on cell and tissue processes:
- [Fumonisins affects xenobiotic metabolic process] which results in decreased abundance of Enrofloxacin, in Plasma (PMID 28082229)
